Possible Homo sapiens genes, matched automatically to the figure's text: IFNAR1, IFNAR2, TYK2, TLR3, MAVS, STAT1, MYD88, TRIM25, STAT2, IRF9, NLRP3, IRF3, IRF7

Caption: The intracellular cytoplasmic pattern-recognition receptor RIG-I is essential for the control of RNA virus infection. Upon IAV recognition, RIG-I recruits the adaptor MAVS protein to activate the IKKα–IKKβ and TBK1–IKKϵ complexes, which are responsible for the activation of the IRF 3 and IRF7 transcription factors. These transcription factors then translocate into the nucleus and cooperatively induce IRF dependent type I IFNs and NF-κB (nuclear factor kappa-light-chain-enhancer of activated B cells) dependent pro-inflammatory cytokines and chemokines. This is followed by the binding of the IFNAR1 and IFNAR2 to their cognate receptor, which leads to the transcriptional activation of ISGs by the JAK/STAT signaling pathway. The products of ISGs are key factors limiting pathogen spreading. Moreover, ssRNA from IAVs can prime the inflammasome by activating a TLR inducing NF-κB activation and the expression of NLRP3, ASC, and preforms of IL-18 and IL-1β. A second activation signal is provided by the oligomerization of the NLRP3 complex and recruitment of ASC and procaspase-1, allowing the processing and cleavage of pro-IL-1β and pro-IL-18 precursors into their bioactive mature forms (IL-18 and IL-1β). NLRP3 can be activated by imbalances in potassium ion concentration in intracellular vesicles through the ATP-gated P2 × 7 channel and responses of mitochondrial reactive oxygen species. This figure was created using BioRender. RIG-1;retinoic acid-inducible gene-1, MAVS; mitochondrial antiviral signaling adaptor, IKKα; nuclear factor of kappa light polypeptide gene enhancer in B-cells inhibitor (IκB) kinase α, IKKβ; IκB kinase β, IKKϵ; IκB kinase ϵ, TBK1; TRAF family member-associated NF-kappa-B activator (TANK)-binding kinase 1, IRF; interferon-regulatory factors, IFNs; Interferons, NF-κB; Nuclear Factor kappa-light-chain-enhancer of activated B cells, IFNAR1; Interferon Alpha And Beta Receptor Subunit 1, IFNAR2; Interferon Alpha And Beta Receptor Subunit 2, ISGs; interferon-stimulated gene, JAK/STAT; Janus kinase (JAK)/signal transducer and activator of transcription (STAT), ssRNA; single stranded RNA, TLR; Toll like receptor, NLRP3; nucleoside oligomerization domain (NOD), leucine-rich repeat (LRR), and pyrin domain (PYD) domain-containing protein 3, ASC; Apoptosis-associated speck-like protein containing a CARD, IL-18; Interleukin 18, IL-1β; Interleukin 1β, ATP-gated P2X7; Adenosine triphosphate (ATP)-gated purinergic P2X7 receptor.
Paper: Influenza–Host Interplay and Strategies for Universal Vaccine Development. Hye Suk Hwang, et al. Vaccines (Basel). 2020 Sep;8(3):548. PMC7564814, Figure 2
Pathway figure: Intracellular cytoplasmic pattern-recognition receptor RIG-I is essential for the control of RNA virus infection
